Reaction: H+ + NADPH + L-Glutamyl-tRNA(Glu) <-> NADP+ + tRNA(Glu) + (S)-4-Amino-5-oxopentanoate (SABIO-RK)

Escherichia coli: glutamyl-tRNA reductase (EC 1.2.1.70).
  L-Glutamyl-tRNA(Glu) + NADPH + H+ => NADP+ + tRNA(Glu) + (S)-4-Amino-5-oxopentanoate; rate law Michaelis-Menten; recombinant; pH 8.1, 37 °C; concentration(unknown compound) 2e-07 M, kcat 0.15 s^-1, concentration(L-Glutamyl-tRNA(Glu)) 1e-05 M, Km(NADPH) 3.9e-05 M, concentration(NADPH) 1e-05 to 0.0006 M, specific enz. activity 1.667e-07 mol s^-1 g^-1
Escherichia coli: glutamyl-tRNA reductase (EC 1.2.1.70), hemA (P0A6X1). Source: Escherichia coli glutamyl-tRNA reductase. Trapping the thioester intermediate  (PMID 12370189).
  H+ + L-Glutamyl-tRNA(Glu) + NADPH => tRNA(Glu) + NADP+ + (S)-4-Amino-5-oxopentanoate; rate law Michaelis-Menten; recombinant; pH 8.1, 37 °C; specific enz. activity 1.667e-07 mol s^-1 g^-1, Km(L-Glutamyl-tRNA(Glu)) 2.4e-05 M, concentration(unknown compound) 2e-07 M, concentration(NADPH) 0.002 M, concentration(L-Glutamyl-tRNA(Glu)) 1e-06 to 0.0001 M, kcat 0.13 s^-1